MAD2L/1/2 (mitotic arrest deficient-like)
Signalling relations curated in SPIKE. Organism: Homo sapiens.

- Family with members: MAD2L1, MAD2L2